One subsystem of iECB_1328, a genome-scale metabolic model of Escherichia coli B str. REL606: 38 reactions and 29 genes.

- D-Alanyl-D-alanine + H2O => 2 D-Alanine in the cytosol. D-alanine-D-alanine dipeptidase (EC 3.4.13.22), encoded by ddpX. Rhea 20662, 20664; KEGG R07651; MetaNetX MNXR95675.
- H2O + Two disacharide linked murein units, pentapeptide crosslinked tetrapeptide (A2pm->D-ala) (middle of chain) => Two linked disacharide pentapeptide and tetrapeptide murein units (uncrosslinked, middle of chain) in the periplasm. Murein D,D-endopeptidase (murein5px4p) (periplasm), encoded by dacB or mepA or pbpG. MetaNetX MNXR101436.
- H2O + Three disacharide linked murein units (tetrapeptide crosslinked tetrapeptide (A2pm->D-ala) & tetrapeptide corsslinked tetrapeptide (A2pm->D-ala)) (middle of chain) => Three disacharide linked murein units (tetrapeptide crosslinked tetrapeptide (A2pm->D-ala), one uncrosslinked tetrapaptide) (middle of chain) in the periplasm. Murein D,D-endopeptidase (murein4px4px4p) (periplasm), encoded by dacB or mepA or pbpG. MetaNetX MNXR143211.
- Three disacharide linked murein units (tetrapeptide crosslinked tetrapeptide (A2pm->D-ala), one uncrosslinked tetrapaptide) (middle of chain) => N-Acetyl-D-glucosamine(anhydrous)N-Acetylmuramyl-tetrapeptide + Two disacharide linked murein units, tetrapeptide corsslinked tetrapeptide (A2pm->D-ala) (middle of chain) in the periplasm. Murein lytic transglycosylase (murein4px4p4p) (periplasm), encoded by mltB or mltE or mltC or mltF or slt or mltA. MetaNetX MNXR143248.
- N-Acetyl-D-glucosamine(anhydrous)N-Acetylmuramyl-tetrapeptide + H2O => L-alanine-D-glutamate-meso-2,6-diaminoheptanedioate-D-alanine + N-Acetyl-D-glucosamine(anhydrous)N-Acetylmuramic acid in the periplasm. N-Acetyl-D-glucosamine(anhydrous)N-Acetylmuramyl-tetrapeptide amidase (periplasm), encoded by amiA or amiC or amiB. MetaNetX MNXR95546.
- L-alanine-D-glutamate-meso-2,6-diaminoheptanedioate-D-alanine + H2O => L-alanine-D-glutamate-meso-2,6-diaminoheptanedioate + D-Alanine in the periplasm. Tetrapeptide L,D-carboxypeptidase (periplasm), no gene assigned. MetaNetX MNXR95049.
- L-alanine-D-glutamate-meso-2,6-diaminoheptanedioate [periplasm] + ATP [cytosol] + H2O [cytosol] => L-alanine-D-glutamate-meso-2,6-diaminoheptanedioate [cytosol] + ADP [cytosol] + H+ [cytosol] + Phosphate [cytosol]. Tripeptide (LalaDgluMdap) transport via ABC system (periplasm), encoded by mppA and oppB and oppC and oppD and oppF. MetaNetX MNXR94970.
- L-alanine-D-glutamate-meso-2,6-diaminoheptanedioate + H2O => Meso-2,6-Diaminoheptanedioate + L-alanine-D-glutamate in the cytosol. L-alanyl-gamma-D-glutamyl-meso-diaminopimelate hydrolase, encoded by ycjI. MetaNetX MNXR101002.
- L-alanine-D-glutamate <=> L-alanine-L-glutamate in the cytosol. L-alanyl-gamma-glutamate epimerase (EC 5.1.1.20), encoded by ycjG. Rhea 28394, 28395; KEGG R10938; MetaNetX MNXR95690.
- L-alanine-L-glutamate + H2O => L-Alanine + L-Glutamate in the cytosol. L-alanyl-gamma-L-glutamate peptidase (EC 3.4.13.18), encoded by pepD. Rhea 29336, 29337; MetaNetX MNXR101011.
- L-alanine-D-glutamate-meso-2,6-diaminoheptanedioate + ATP + UDP-N-acetylmuramate => ADP + H+ + Phosphate + UDP-N-acetylmuramoyl-L-alanyl-D-gamma-glutamyl-meso-2,6-diaminopimelate in the cytosol. UDP-N-acetylmuramate:L-alanyl-gamma-D-glutamyl-meso-diaminopimelate ligase, encoded by mpl. MetaNetX MNXR143440.
- L-alanine-D-glutamate-meso-2,6-diaminoheptanedioate-D-alanine [periplasm] + ATP [cytosol] + H2O [cytosol] => L-alanine-D-glutamate-meso-2,6-diaminoheptanedioate-D-alanine [cytosol] + ADP [cytosol] + H+ [cytosol] + Phosphate [cytosol]. Tetrapeptide (LalaDgluMdapDala) transport via ABC system (periplasm), encoded by oppA and oppB and oppC and oppD and oppF. MetaNetX MNXR95050.
- L-alanine-D-glutamate-meso-2,6-diaminoheptanedioate-D-alanine + H2O => L-alanine-D-glutamate-meso-2,6-diaminoheptanedioate + D-Alanine in the cytosol. Tetrapeptide L,D-carboxypeptidase, encoded by ldcA. MetaNetX MNXR95049.
- L-alanine-D-glutamate-meso-2,6-diaminoheptanedioate-D-alanine + ATP + UDP-N-acetylmuramate => ADP + H+ + Phosphate + UDP-N-acetylmuramoyl-L-alanyl-D-gamma-glutamyl-meso-2,6-diaminopimelate-D-alanine in the cytosol. UDP-N-acetylmuramate:L-alanyl-gamma-D-glutamyl-meso-diaminopimelate-D-alanine ligase, encoded by mpl. MetaNetX MNXR143441.
- H2O + UDP-N-acetylmuramoyl-L-alanyl-D-gamma-glutamyl-meso-2,6-diaminopimelate-D-alanine => D-Alanine + UDP-N-acetylmuramoyl-L-alanyl-D-gamma-glutamyl-meso-2,6-diaminopimelate in the cytosol. UDP-N-acetylmuramoyl-L-alanyl-D-gamma-glutamyl-meso-2,6-diaminopimelate-D-alanine L,D-carboxypeptidase, encoded by ldcA. MetaNetX MNXR105116.
- N-Acetyl-D-glucosamine(anhydrous)N-Acetylmuramic acid [periplasm] + H+ [periplasm] => N-Acetyl-D-glucosamine(anhydrous)N-Acetylmuramic acid [cytosol] + H+ [cytosol]. GlcNAc-anhMurNAc transport in via proton symport (periplasm), encoded by ampG. MetaNetX MNXR95555.
- N-Acetyl-D-glucosamine(anhydrous)N-Acetylmuramic acid + H2O => N-Acetyl-D-glucosamine + 1,6-anhydrous-N-Acetylmuramate in the cytosol. N-Acetyl-D-glucosamine(anhydrous)N-Acetylmuramyl beta -1,4-N-acetylglucosaminidase, encoded by nagZ. MetaNetX MNXR95550.
- N-Acetyl-D-glucosamine + ATP => N-Acetyl-D-glucosamine 6-phosphate + ADP + H+ in the cytosol. N-acetylglucosamine kinase (EC 2.7.1.59), encoded by nagK. Rhea 17420, 17418; KEGG R01201; MetaNetX MNXR95249.
- 1,6-anhydrous-N-Acetylmuramate + ATP + H2O => N-acetylmuramate 6-phosphate + ADP + H+ in the cytosol. 1,6-anhydrous-N-Acetylmuramate kinase, encoded by ydhH. MetaNetX MNXR95840.
- N-Acetyl-D-glucosamine(anhydrous)N-Acetylmuramyl-tetrapeptide + H2O => D-Alanine + N-Acetyl-D-glucosamine(anhydrous)N-Acetylmuramyl-tripeptide in the periplasm. N-Acetyl-D-glucosamine(anhydrous)N-Acetylmuramyl-tetrapeptide L,D-carboxypeptidase (periplasmic), no gene assigned. MetaNetX MNXR95547.
- N-Acetyl-D-glucosamine(anhydrous)N-Acetylmuramyl-tripeptide + H2O => L-alanine-D-glutamate-meso-2,6-diaminoheptanedioate + N-Acetyl-D-glucosamine(anhydrous)N-Acetylmuramic acid in the periplasm. N-Acetyl-D-glucosamine(anhydrous)N-Acetylmuramyl-tripeptide amidase (periplasm), encoded by amiA or amiC or amiB. MetaNetX MNXR95543.
- N-Acetyl-D-glucosamine(anhydrous)N-Acetylmuramyl-tripeptide [periplasm] + H+ [periplasm] => N-Acetyl-D-glucosamine(anhydrous)N-Acetylmuramyl-tripeptide [cytosol] + H+ [cytosol]. GlcNAc-anhMurNAc tripeptide transport in via proton symport (periplasm), encoded by ampG. MetaNetX MNXR95545.
- N-Acetyl-D-glucosamine(anhydrous)N-Acetylmuramyl-tripeptide + H2O => L-alanine-D-glutamate-meso-2,6-diaminoheptanedioate + N-Acetyl-D-glucosamine(anhydrous)N-Acetylmuramic acid in the cytosol. N-Acetyl-D-glucosamine(anhydrous)N-Acetylmuramyl-tripeptide amidase, encoded by ampD. MetaNetX MNXR95543.
- N-Acetyl-D-glucosamine(anhydrous)N-Acetylmuramyl-tripeptide + H2O => N-Acetyl-D-glucosamine + 1,6-anhydrous-N-Acetylmuramyl-tripeptide in the cytosol. N-Acetyl-D-glucosamine(anhydrous)N-Acetylmuramyl-tripeptide beta -1,4-N-acetylglucosaminidase, encoded by nagZ. MetaNetX MNXR95544.
- 1,6-anhydrous-N-Acetylmuramyl-tripeptide + H2O => L-alanine-D-glutamate-meso-2,6-diaminoheptanedioate + 1,6-anhydrous-N-Acetylmuramate in the cytosol. Anhydrous-N-Acetylmuramyl-tripeptide amidase, encoded by ampD. MetaNetX MNXR95792.
- N-Acetyl-D-glucosamine(anhydrous)N-Acetylmuramyl-tetrapeptide [periplasm] + H+ [periplasm] => N-Acetyl-D-glucosamine(anhydrous)N-Acetylmuramyl-tetrapeptide [cytosol] + H+ [cytosol]. GlcNAc-anhMurNAc tetrapeptide transport in via proton symport (periplasm), encoded by ampG. MetaNetX MNXR95549.
- N-Acetyl-D-glucosamine(anhydrous)N-Acetylmuramyl-tetrapeptide + H2O => L-alanine-D-glutamate-meso-2,6-diaminoheptanedioate-D-alanine + N-Acetyl-D-glucosamine(anhydrous)N-Acetylmuramic acid in the cytosol. N-Acetyl-D-glucosamine(anhydrous)N-Acetylmuramyl-tetrapeptide amidase, encoded by ampD. MetaNetX MNXR95546.
- N-Acetyl-D-glucosamine(anhydrous)N-Acetylmuramyl-tetrapeptide + H2O => D-Alanine + N-Acetyl-D-glucosamine(anhydrous)N-Acetylmuramyl-tripeptide in the cytosol. N-Acetyl-D-glucosamine(anhydrous)N-Acetylmuramyl-tetrapeptide L,D-carboxypeptidase, encoded by ldcA. MetaNetX MNXR95547.
- N-Acetyl-D-glucosamine(anhydrous)N-Acetylmuramyl-tetrapeptide + H2O => N-Acetyl-D-glucosamine + 1,6-anhydrous-N-Acetylmuramyl-tetrapeptide in the cytosol. N-Acetyl-D-glucosamine(anhydrous)N-Acetylmuramyl-tetrapeptide beta -1,4-N-acetylglucosaminidase, encoded by nagZ. MetaNetX MNXR95548.
- 1,6-anhydrous-N-Acetylmuramyl-tetrapeptide + H2O => L-alanine-D-glutamate-meso-2,6-diaminoheptanedioate-D-alanine + 1,6-anhydrous-N-Acetylmuramate in the cytosol. Anhydrous-N-Acetylmuramyl-tetrapeptide amidase, encoded by ampD. MetaNetX MNXR95793.
- 1,6-anhydrous-N-Acetylmuramyl-tetrapeptide + H2O => D-Alanine + 1,6-anhydrous-N-Acetylmuramyl-tripeptide in the cytosol. Anhydrous-N-Acetylmuramyl-tetrapeptide L,D-carboxypeptidase, encoded by ldcA. MetaNetX MNXR95794.
- H2O + Two disacharide linked murein units, tetrapeptide corsslinked tetrapeptide (A2pm->D-ala) (middle of chain) => Two linked disacharide tetrapeptide murein units (uncrosslinked, middle of chain) in the periplasm. Murein D,D-endopeptidase (murein4px4p) (periplasm), encoded by dacB or mepA or pbpG. MetaNetX MNXR143210.
- Two linked disacharide tetrapeptide murein units (uncrosslinked, middle of chain) => 2 N-Acetyl-D-glucosamine(anhydrous)N-Acetylmuramyl-tetrapeptide in the periplasm. Murein lytic transglycosylase (murein4p4p) (periplasm), encoded by mltF or mltC or slt or mltA or mltB or mltE. MetaNetX MNXR143245.
- H2O + Two disacharide linked murein units, tripeptide crosslinked tetrapeptide (A2pm->D-ala) (middle of chain) => Two linked disacharide tetrapeptide and tripeptide murein units (uncrosslinked, middle of chain) in the periplasm. Murein D,D-endopeptidase (murein3px4p) (periplasm), encoded by dacB or mepA or pbpG. MetaNetX MNXR101435.
- Two linked disacharide tetrapeptide and tripeptide murein units (uncrosslinked, middle of chain) => N-Acetyl-D-glucosamine(anhydrous)N-Acetylmuramyl-tripeptide + N-Acetyl-D-glucosamine(anhydrous)N-Acetylmuramyl-tetrapeptide in the periplasm. Murein lytic transglycosylase (murein4p3p) (periplasm), encoded by mltE or mltF or mltC or slt or mltA or mltB. MetaNetX MNXR143246.
- H2O + Two disacharide linked murein units, tripeptide crosslinked tripeptide (A2pm->A2pm) (middle of chain) => Two linked disacharide tripeptide murein units (uncrosslinked, middle of chain) in the periplasm. Murein L,D-endopeptidase (murein3px3p) (periplasm), no gene assigned. MetaNetX MNXR143242.
- Two linked disacharide tripeptide murein units (uncrosslinked, middle of chain) => 2 N-Acetyl-D-glucosamine(anhydrous)N-Acetylmuramyl-tripeptide in the periplasm. Murein lytic transglycosylase (murein3p3p) (periplasm), encoded by mltE or mltC or mltF or slt or mltA or mltB. MetaNetX MNXR143247.
- H2O + Two disacharide linked murein units, pentapeptide corsslinked tripeptide (A2pm->A2pm) (middle of chain) => Two linked disacharide pentapeptide and tripeptide murein units (uncrosslinked, middle of chain) in the periplasm. Murein L,D-endopeptidase (murein5px3p) (periplasm), no gene assigned. MetaNetX MNXR143243.

Subsystem: Murein Recycling